Automatic matches of the figure's words to Homo sapiens gene names (unchecked): SIRT3, SIRT6, MTF1, SIRT1, UFSP1, UFM1, UFC1, PNPLA3
Automatic matches of the figure's words to Mus musculus gene names (unchecked): Sirt3, Sirt6, Mtf1, Sirt1, Ufsp1, Ufm1, Ufc1, Pnpla3

Caption: Overview of the epigenetic changes in ASH. Metabolic pathways regulated by acetaldehyde, cytokine, and FFA are induced by excessive alcohol drinking and chronic over- nutrition. Excessive alcohol drinking and chronic over-nutrition synergistically induces ASH progression via activating several different signaling pathways in the liver, including epigenetic changes. Additionally, hepatic cytokine and FFA levels of cytokines are induced as a result of the associated multiple organ damages, such as those in the adipose tissue, brain, intestines, and muscles. Eventually, this pathway increases hepatic inflammation and hepatocyte lipotoxicity, which result in the stimulation of ASH.
Paper: The Role of Epigenetic Changes in the Progression of Alcoholic Steatohepatitis. Hyeong Geug Kim, et al. Front Physiol. 2021;12:691738. PMC8323660, F2
Pathway figure: Epigenetic Changes in the Progression of Alcoholic Steatohepatitis
